Organism: Homo sapiens

Regulation collected from pathway and interaction resources:
Signalling regulators without a cited paper, each activates [this gene product]: GRM1, PDYN, PRKACA [KEGG]
Signalling regulators without a cited paper, each inhibits [this gene product]: PPP1CA [KEGG]
CTCF (Transcriptional repressor CTCF) induces transcription of [this gene product] [DoRothEA-A, ORegAnno, PAZAR, DoRothEA confidence A; PMID 22951020]
Binding partners, no direction known: DLG4 [HPRD, KEGG; PMID 7569905]; GRIN1 [BioGRID, HINT, HPRD; PMID 17997397, 38598639, 11160393, 11588171, 9620802]; [this gene product] [HINT, HPRD; PMID 11160393, 11588171, 38598639, 9620802]

Intercellular roles and location: cell surface, extracellular, intracellular, ion channel, peripheral, plasma membrane, receptor, transmembrane, transporter

Target: GRIN3A
Identifier: Q8TCU5
Protein name: Glutamate receptor ionotropic, NMDA 3A